EC 2.7.1.213: cytidine kinase (BRENDA)
Synonyms: TK1843
KEGG pathways: Pyrimidine metabolism
MetaCyc pathways: nucleoside and nucleotide degradation (archaea); pyrimidine ribonucleosides salvage I
BRENDA pathways: pyrimidine metabolism

Protein in Thermococcus kodakarensis: TK1843 (Q5JEK6) [Aono 2015]
Natural substrates and products in Thermococcus kodakarensis: cytidine + ATP -> CMP + ADP [Aono 2015]
Substrates and products in Thermococcus kodakarensis: 3'-deoxycytidine + ATP -> 3'-dCMP + ADP [Aono 2015]; cytidine + CTP -> CMP + CDP (30% activity with CTP compared to ATP) [Aono 2015]; cytidine + GTP -> CMP + GDP (70% activity with GTP compared to ATP) [Aono 2015]; cytidine + UTP -> CMP + UDP (30% activity with UTP compared to ATP) [Aono 2015]; uridine + ATP -> UMP + ADP [Aono 2015]
Metals and ions in Thermococcus kodakarensis: Co2+ (26% activity compared to Mg2+) [Aono 2015]; KCl (300 mM, 3.6fold increase of activity) [Aono 2015]; Mg2+ (most preferred divalent metal ion) [Aono 2015]; Mn2+ (68% activity compared to Mg2+) [Aono 2015]; ca2+, Ni2+, Zn2+, cu2+ show less than 20% avtivation [Aono 2015]
Inhibitors (-) in Thermococcus kodakarensis: cytidine (substrate inhibition) [Aono 2015]
Ki in Thermococcus kodakarensis: 29.3 mM for cytidine (pH and temperature not specified in the publication) [Aono 2015]
KM in Thermococcus kodakarensis: 1.71 mM for cytidine (pH and temperature not specified in the publication) [Aono 2015]; 4.11 mM for 3'-deoxycytidine (pH and temperature not specified in the publication) [Aono 2015]; 5.72 mM for ATP (pH and temperature not specified in the publication) [Aono 2015]
kcat in Thermococcus kodakarensis: 222 s-1 for ATP (pH and temperature not specified in the publication) [Aono 2015]; 226 s-1 for 3'-deoxycytidine (pH and temperature not specified in the publication) [Aono 2015]; 280 s-1 for cytidine (pH and temperature not specified in the publication) [Aono 2015]
kcat/KM in Thermococcus kodakarensis: 38.8 mM-1 s-1 for ATP (pH and temperature not specified in the publication) [Aono 2015]; 55 mM-1 s-1 for 3'-deoxycytidine (pH and temperature not specified in the publication) [Aono 2015]; 164 mM-1 s-1 for cytidine (pH and temperature not specified in the publication) [Aono 2015]
pH range in Thermococcus kodakarensis: 5-9 [Aono 2015]
Temperature optimum in Thermococcus kodakarensis: 90 °C [Aono 2015]
Names used in Thermococcus kodakarensis: TK1843 (locus name) [Aono 2015]

Protein in Schistosoma mansoni: studied in [Naguib 2014]
Substrates and products in Schistosoma mansoni: cytidine + ATP -> CMP + ADP [Naguib 2014]; cytidine + CTP -> CMP + CDP [Naguib 2014]; cytidine + GTP -> CMP + GDP (preferred cofactor) [Naguib 2014]; cytidine + UTP -> CMP + UDP [Naguib 2014]; cytidine kinase is specific for cytidine, but various nucleoside 5'-triphosphate act as phosphate donors for the kinase albeit to different degrees, overview. Poor activity with dTTP, no activity with AMP and 4-nitrophenyl phosphate [Naguib 2014]
Cofactors in Schistosoma mansoni: ATP [Naguib 2014]; CTP [Naguib 2014]; GTP (preferred cofactor) [Naguib 2014]; UTP [Naguib 2014]
Metals and ions in Schistosoma mansoni: Mg2+ (required) [Naguib 2014]
Inhibitors (-) in Schistosoma mansoni: uridine (competitive inhibition) [Naguib 2014]
KM in Schistosoma mansoni: 0.073 mM for cytidine (pH 7.4, 20-40°C, with ATP) [Naguib 2014]; 2.1 mM for ATP (pH 7.4, 20-40°C) [Naguib 2014]
Localisation in Schistosoma mansoni: cytosol [Naguib 2014]
pH optimum in Schistosoma mansoni: 7.4 (assay at) [Naguib 2014]
Temperature optimum in Schistosoma mansoni: 20-40 °C (assay at) [Naguib 2014]
Storage in Schistosoma mansoni: upon freezing at -20°C all activity is lost from the cytosol within a few hours, addition of PMSF preserved kinase activities for a week at 4°C and well over 3 weeks at -80°C [Naguib 2014]
Purification in Schistosoma mansoni: partially, separation of cytosolic cytidine and uridine kinases by anion exchange chromatography [Naguib 2014]

References:
[Aono 2015] Aono, R.; Sato, T.; Imanaka, T.; Atomi, H. A pentose bisphosphate pathway for nucleoside degradation in Archaea (2015), Nat. Chem. Biol., 11, 355-360.
[Naguib 2014] Naguib, F.N.; El Kouni, M.H. Nucleoside kinases in adult Schistosoma mansoni: phosphorylation of pyrimidine nucleosides (2014), Mol. Biochem. Parasitol., 194, 53-55.